Air Pollutants (part 44 of 72)
Homo sapiens, Comparative Toxicogenomics Database, MeSH D000393

- [Air Pollutants results in increased abundance of [Acrolein co-treated with methacrylaldehyde co-treated with alpha-pinene co-treated with Ozone]] which results in increased oxidation of PDK2 mRNA (PMID 32699268)
- [Air Pollutants results in increased abundance of Ozone] which affects the expression of PDK2 mRNA (PMID 35430440)
- [Air Pollutants results in increased abundance of Particulate Matter analog] which results in decreased expression of PDK2 mRNA (PMID 38156290)
- [Air Pollutants results in increased abundance of Particulate Matter] which results in decreased expression of PDK2 mRNA (PMID 38156290)
- [Air Pollutants results in increased abundance of [Acrolein co-treated with methacrylaldehyde co-treated with alpha-pinene co-treated with Ozone]] which results in increased expression of PDK3 mRNA (PMID 32699268)
- [Air Pollutants results in increased abundance of Particulate Matter] which results in decreased expression of PDK3 mRNA (PMID 38156290)
- [Air Pollutants results in increased abundance of Particulate Matter] which results in decreased expression of PDK4 mRNA (PMID 38156290)
- [Air Pollutants results in increased abundance of [Acrolein co-treated with methacrylaldehyde co-treated with alpha-pinene co-treated with Ozone]] which affects the expression of PDLIM2 mRNA (PMID 32699268)
- [Air Pollutants results in increased abundance of Ozone] which affects the expression of PDLIM2 mRNA (PMID 35430440)
- [Air Pollutants results in increased abundance of [Acrolein co-treated with methacrylaldehyde co-treated with alpha-pinene co-treated with Ozone]] which results in increased oxidation of PDLIM5 mRNA (PMID 32699268)
- [Air Pollutants results in increased abundance of Ozone] which affects the expression of PDLIM7 mRNA (PMID 35430440)
- [Air Pollutants results in increased abundance of Particulate Matter analog] which results in decreased expression of PDLIM7 mRNA (PMID 38156290)
- [Air Pollutants results in increased abundance of Particulate Matter] which results in increased expression of PDLIM7 mRNA (PMID 37586242)
- [Air Pollutants results in increased abundance of Particulate Matter] which results in decreased expression of PDP1 mRNA (PMID 37586242)
- [Air Pollutants results in increased abundance of [Acrolein co-treated with methacrylaldehyde co-treated with alpha-pinene co-treated with Ozone]] which results in increased oxidation of PDPK1 mRNA (PMID 32699268)
- [Air Pollutants results in increased abundance of Ozone] which affects the expression of PDPK1 mRNA (PMID 35430440)
- [Air Pollutants results in increased abundance of Particulate Matter analog] which results in decreased expression of PDPN mRNA (PMID 38156290)
- [Air Pollutants results in increased abundance of Particulate Matter] which results in decreased expression of PDPN mRNA (PMID 38156290)
- [Air Pollutants results in increased abundance of [Acrolein co-treated with methacrylaldehyde co-treated with alpha-pinene co-treated with Ozone]] which results in decreased expression of PDPR mRNA (PMID 32699268)
- [Air Pollutants results in increased abundance of [Acrolein co-treated with methacrylaldehyde co-treated with alpha-pinene co-treated with Ozone]] which results in increased oxidation of PDXDC1 mRNA (PMID 32699268)
- [Air Pollutants results in increased abundance of Ozone] which affects the expression of PDXK mRNA (PMID 35430440)
- [Air Pollutants results in increased abundance of Particulate Matter] which results in decreased expression of PDZD11 mRNA (PMID 37586242)
- [Air Pollutants results in increased abundance of Particulate Matter analog] which results in decreased expression of PDZD2 mRNA (PMID 38156290)
- [Air Pollutants results in increased abundance of Particulate Matter] which results in decreased expression of PDZD2 mRNA (PMID 38156290)
- [Air Pollutants results in increased abundance of Particulate Matter] which results in decreased expression of PDZD7 mRNA (PMID 38156290)
- [Air Pollutants results in increased abundance of Particulate Matter] which results in decreased expression of PDZD8 mRNA (PMID 37586242)
- [Air Pollutants results in increased abundance of Particulate Matter] which results in decreased expression of PDZK1IP1 mRNA (PMID 38156290)
- [Air Pollutants results in increased abundance of Particulate Matter] which results in increased expression of PDZK1IP1 mRNA (PMID 37586242)
- [Smoke results in increased abundance of Air Pollutants] which results in decreased expression of PDZK1IP1 mRNA (PMID 38245732)
- [Air Pollutants results in increased abundance of Ozone] which affects the expression of PEA15 mRNA (PMID 35430440)
- [Air Pollutants results in increased abundance of [Acrolein co-treated with methacrylaldehyde co-treated with alpha-pinene co-treated with Ozone]] which results in decreased expression of PEAR1 mRNA (PMID 32699268)
- [Air Pollutants results in increased abundance of Particulate Matter] which results in decreased expression of PEAR1 mRNA (PMID 37586242)
- [Air Pollutants results in increased abundance of Nitrogen Oxides] which affects the methylation of PEBP1 gene (PMID 34941772)
- [Air Pollutants results in increased abundance of Ozone] which affects the expression of PECAM1 mRNA (PMID 35430440)
- [Air Pollutants results in increased abundance of Particulate Matter] which results in increased expression of PECAM1 mRNA (PMID 37586242)
- [Air Pollutants results in increased abundance of [Acrolein co-treated with methacrylaldehyde co-treated with alpha-pinene co-treated with Ozone]] which results in increased oxidation of PEG10 mRNA (PMID 32699268)
- [Air Pollutants results in increased abundance of Particulate Matter analog] which results in decreased expression of PEG10 mRNA (PMID 38156290)
- [Air Pollutants results in increased abundance of Particulate Matter] which results in decreased expression of PEG10 mRNA (PMID 38156290)
- [Air Pollutants results in increased abundance of [Acrolein co-treated with methacrylaldehyde co-treated with alpha-pinene co-treated with Ozone]] which results in increased expression of PEG13 mRNA (PMID 32699268)
- [Air Pollutants results in increased abundance of Ozone] which affects the expression of PELI2 mRNA (PMID 35430440)
- [Smoke results in increased abundance of Air Pollutants] which results in decreased expression of PELI2 mRNA (PMID 38245732)
- [Air Pollutants results in increased abundance of Ozone] which affects the expression of PELI3 mRNA (PMID 35430440)
- [Air Pollutants results in increased abundance of Ozone] which affects the expression of PEMT mRNA (PMID 35430440)
- [Air Pollutants results in increased abundance of Particulate Matter] which results in decreased expression of PENK mRNA (PMID 38156290)
- [Air Pollutants results in increased abundance of [Acrolein co-treated with methacrylaldehyde co-treated with alpha-pinene co-treated with Ozone]] which results in increased oxidation of PEPD mRNA (PMID 32699268)
- [Air Pollutants results in increased abundance of Ozone] which affects the expression of PER1 mRNA (PMID 35430440)
- [Air Pollutants results in increased abundance of Particulate Matter analog] which results in decreased expression of PER1 mRNA (PMID 38156290)
- [Air Pollutants results in increased abundance of Particulate Matter] which results in decreased expression of PER1 mRNA (PMID 38156290)
- [Smoke results in increased abundance of Air Pollutants] which results in increased expression of PER2 mRNA (PMID 38245732)
- [[Coal results in increased abundance of Smoke] which results in increased abundance of Air Pollutants] which results in decreased expression of PER3 mRNA (PMID 26468118)
- [Air Pollutants results in increased abundance of Particulate Matter] which results in increased expression of PERM1 mRNA (PMID 37586242)
- [Air Pollutants results in increased abundance of Particulate Matter] which results in decreased expression of PERP mRNA (PMID 38156290)
- [Air Pollutants results in increased abundance of Particulate Matter] which results in increased methylation of PES1 (PMID 28843141)
- [Air Pollutants results in increased abundance of Soot] which results in increased methylation of PES1 (PMID 28843141)
- [Smoke results in increased abundance of Air Pollutants] which results in increased expression of PES1 mRNA (PMID 38245732)
- [Air Pollutants results in increased abundance of Particulate Matter] which results in decreased expression of PET100 mRNA (PMID 38156290)
- [Air Pollutants results in increased abundance of Ozone] which affects the expression of PET117 mRNA (PMID 35430440)
- [Air Pollutants results in increased abundance of [Acrolein co-treated with methacrylaldehyde co-treated with alpha-pinene co-treated with Ozone]] which results in increased oxidation of PEX1 mRNA (PMID 32699268)
- [Air Pollutants results in increased abundance of Particulate Matter] which results in decreased expression of PEX12 mRNA (PMID 37586242)
- [Smoke results in increased abundance of Air Pollutants] which results in increased expression of PEX14 mRNA (PMID 38245732)
- [[Coal results in increased abundance of Smoke] which results in increased abundance of Air Pollutants] which results in decreased expression of PEX2 mRNA (PMID 26468118)
- [Air Pollutants results in increased abundance of [Acrolein co-treated with methacrylaldehyde co-treated with alpha-pinene co-treated with Ozone]] which results in decreased expression of PEX26 mRNA (PMID 32699268)
- [Air Pollutants results in increased abundance of Ozone] which affects the expression of PEX26 mRNA (PMID 35430440)
- [Air Pollutants results in increased abundance of Particulate Matter] which results in decreased expression of PEX3 mRNA (PMID 37586242)
- [Air Pollutants results in increased abundance of Particulate Matter] which results in decreased expression of PEX7 mRNA (PMID 37586242)
- [Air Pollutants results in increased abundance of Particulate Matter] which results in decreased expression of PF4 mRNA (PMID 38200189)
- [Air Pollutants results in increased abundance of Particulate Matter] which results in decreased expression of PF4V1 mRNA (PMID 38200189)
- [Air Pollutants results in increased abundance of Particulate Matter] which results in decreased expression of PFAS mRNA (PMID 37586242)
- [Air Pollutants results in increased abundance of [Acrolein co-treated with methacrylaldehyde co-treated with alpha-pinene co-treated with Ozone]] which results in increased oxidation of PFDN1 mRNA (PMID 32699268)
- [Air Pollutants results in increased abundance of Particulate Matter analog] which results in increased expression of PFDN2 mRNA (PMID 38156290)
- [Air Pollutants results in increased abundance of Particulate Matter] which results in increased expression of PFDN2 mRNA (PMID 38156290)
- [Air Pollutants results in increased abundance of Ozone] which affects the expression of PFDN4 mRNA (PMID 35430440)
- [Smoke results in increased abundance of Air Pollutants] which results in decreased expression of PFDN4 mRNA (PMID 38245732)
- [Air Pollutants results in increased abundance of [Acrolein co-treated with methacrylaldehyde co-treated with alpha-pinene co-treated with Ozone]] which results in decreased expression of PFKFB3 mRNA (PMID 32699268)
- [Air Pollutants results in increased abundance of Ozone] which affects the expression of PFKFB3 mRNA (PMID 35430440)
- [Air Pollutants results in increased abundance of Ozone] which affects the expression of PFKFB4 mRNA (PMID 35430440)
- [Air Pollutants results in increased abundance of Ozone] which affects the expression of PFKL mRNA (PMID 35430440)
- [Smoke results in increased abundance of Air Pollutants] which results in increased expression of PFKL mRNA (PMID 38245732)
- [Air Pollutants results in increased abundance of [Acrolein co-treated with methacrylaldehyde co-treated with alpha-pinene co-treated with Ozone]] which results in increased oxidation of PFKM mRNA (PMID 32699268)
- [Air Pollutants results in increased abundance of Particulate Matter] which results in decreased expression of PFKM mRNA (PMID 37586242)
- [Air Pollutants results in increased abundance of Particulate Matter] which results in decreased expression of PFN2 mRNA (PMID 37586242)
- [Air Pollutants results in increased abundance of Particulate Matter] which results in increased expression of PFN4 mRNA (PMID 38156290)
- [Air Pollutants results in increased abundance of Particulate Matter] which results in decreased expression of PGAM1 mRNA (PMID 37586242)
- [Air Pollutants results in increased abundance of Particulate Matter] which results in increased expression of PGAM2 mRNA (PMID 37586242)
- [Air Pollutants results in increased abundance of [Acrolein co-treated with methacrylaldehyde co-treated with alpha-pinene co-treated with Ozone]] which results in increased oxidation of PGAP3 mRNA (PMID 32699268)
- [Air Pollutants results in increased abundance of Particulate Matter] which results in decreased expression of PGBD1 mRNA (PMID 37586242)
- [Air Pollutants results in increased abundance of Particulate Matter] which results in increased expression of PGC mRNA (PMID 37586242)
- [Air Pollutants results in increased abundance of Nitrogen Dioxide] which affects the expression of PGF protein (PMID 37556304)
- [Air Pollutants results in increased abundance of Nitrogen Dioxide] which results in decreased expression of PGF protein (PMID 37556304)
- [Air Pollutants results in increased abundance of Particulate Matter analog] which results in decreased expression of PGF mRNA (PMID 38156290)
- [Air Pollutants results in increased abundance of Particulate Matter] which affects the expression of PGF protein (PMID 37556304)
- [Air Pollutants results in increased abundance of Particulate Matter] which results in increased expression of PGGHG mRNA (PMID 37586242)
- [Air Pollutants results in increased abundance of Particulate Matter] which results in decreased expression of PGGT1B mRNA (PMID 37586242)
- [Air Pollutants results in increased abundance of Ozone] which affects the expression of PGK1 mRNA (PMID 35430440)
- [Air Pollutants results in increased abundance of Particulate Matter] which results in decreased expression of PGK1 mRNA (PMID 38156290)
- [Smoke results in increased abundance of Air Pollutants] which results in decreased expression of PGLS mRNA (PMID 38245732)
- [Air Pollutants results in increased abundance of Particulate Matter] which results in increased expression of PGLYRP1 mRNA (PMID 37586242)
- [Air Pollutants results in increased abundance of Particulate Matter] which results in decreased expression of PGM1 mRNA (PMID 37586242)
- [Air Pollutants results in increased abundance of Particulate Matter] which results in decreased expression of PGM2 mRNA (PMID 37586242)
- [Air Pollutants results in increased abundance of Particulate Matter] which results in increased expression of PGM2 mRNA (PMID 34015297)
- [Air Pollutants results in increased abundance of Particulate Matter] which results in increased expression of PGM3 mRNA (PMID 38156290)
- [Air Pollutants results in increased abundance of Particulate Matter] which results in decreased expression of PGRMC1 mRNA (PMID 37586242, 38200189)
- [Air Pollutants results in increased abundance of Ozone] which affects the expression of PGRMC2 mRNA (PMID 35430440)
- [Air Pollutants results in increased abundance of Particulate Matter] which results in decreased expression of PGRMC2 mRNA (PMID 37586242)
- [Air Pollutants results in increased abundance of Particulate Matter] which results in decreased expression of PHACTR2 mRNA (PMID 37586242)
- [Smoke results in increased abundance of Air Pollutants] which results in decreased expression of PHACTR2 mRNA (PMID 38245732)
- [Air Pollutants results in increased abundance of Particulate Matter analog] which results in decreased expression of PHACTR3 mRNA (PMID 38156290)
- [Air Pollutants results in increased abundance of Particulate Matter] which results in decreased expression of PHACTR3 mRNA (PMID 38156290)
- [Air Pollutants results in increased abundance of Particulate Matter] which results in decreased expression of PHACTR4 mRNA (PMID 37586242)
- [Air Pollutants results in increased abundance of Particulate Matter] which results in decreased expression of PHAX mRNA (PMID 37586242)
- [Air Pollutants results in increased abundance of [Acrolein co-treated with methacrylaldehyde co-treated with alpha-pinene co-treated with Ozone]] which results in increased oxidation of PHB2 mRNA (PMID 32699268)
- [Air Pollutants results in increased abundance of Ozone] which affects the expression of PHC2 mRNA (PMID 35430440)
- [Air Pollutants results in increased abundance of Ozone] which affects the expression of PHF10 mRNA (PMID 35430440)
- [Air Pollutants results in increased abundance of [Acrolein co-treated with methacrylaldehyde co-treated with alpha-pinene co-treated with Ozone]] which results in decreased expression of and results in increased oxidation of PHF11 mRNA (PMID 32699268)
- [Air Pollutants results in increased abundance of Particulate Matter] which results in increased expression of PHF11 mRNA (PMID 38156290)
- [Air Pollutants results in increased abundance of Ozone] which affects the expression of PHF12 mRNA (PMID 35430440)
- [Air Pollutants results in increased abundance of Particulate Matter] which results in increased expression of PHF12 mRNA (PMID 37586242)
- [Air Pollutants results in increased abundance of Particulate Matter] which results in decreased expression of PHF13 mRNA (PMID 37586242)
- [Air Pollutants results in increased abundance of [Acrolein co-treated with methacrylaldehyde co-treated with alpha-pinene co-treated with Ozone]] which results in decreased expression of PHF14 mRNA (PMID 32699268)
- [Air Pollutants results in increased abundance of [Acrolein co-treated with methacrylaldehyde co-treated with alpha-pinene co-treated with Ozone]] which results in increased oxidation of PHF19 mRNA (PMID 32699268)
- [Air Pollutants results in increased abundance of Particulate Matter] which results in decreased expression of PHF19 mRNA (PMID 38156290)
- [Air Pollutants results in increased abundance of Ozone] which affects the expression of PHF20L1 mRNA (PMID 35430440)
- [Air Pollutants results in increased abundance of Particulate Matter] which results in decreased expression of PHF6 mRNA (PMID 37586242)
- [[Coal results in increased abundance of Smoke] which results in increased abundance of Air Pollutants] which results in decreased expression of PHF6 mRNA (PMID 26468118)
- [Air Pollutants results in increased abundance of [Acrolein co-treated with methacrylaldehyde co-treated with alpha-pinene co-treated with Ozone]] which results in increased oxidation of PHGDH mRNA (PMID 32699268)
- [Air Pollutants results in increased abundance of Particulate Matter analog] which results in increased expression of PHGDH mRNA (PMID 38156290)
- [Air Pollutants results in increased abundance of Particulate Matter] which results in increased expression of PHGDH mRNA (PMID 38156290)
- [Air Pollutants results in increased abundance of [Acrolein co-treated with methacrylaldehyde co-treated with alpha-pinene co-treated with Ozone]] which results in decreased expression of PHKA1 mRNA (PMID 32699268)
- [Air Pollutants results in increased abundance of Particulate Matter] which results in increased expression of PHKA1 mRNA (PMID 38156290)
- [Air Pollutants results in increased abundance of Ozone] which affects the expression of PHKG2 mRNA (PMID 35430440)
- [Air Pollutants results in increased abundance of Particulate Matter analog] which results in increased expression of PHLDA1 mRNA (PMID 38156290)
- [Air Pollutants results in increased abundance of Particulate Matter] which results in increased expression of PHLDA1 mRNA (PMID 38156290)
- [Air Pollutants results in increased abundance of Particulate Matter] which results in decreased expression of PHLDA3 mRNA (PMID 37586242)
- [Air Pollutants results in increased abundance of [Acrolein co-treated with methacrylaldehyde co-treated with alpha-pinene co-treated with Ozone]] which results in increased expression of PHLDB1 mRNA (PMID 32699268)
- [Air Pollutants results in increased abundance of Particulate Matter analog] which results in decreased expression of PHLDB1 mRNA (PMID 38156290)
- [Air Pollutants results in increased abundance of Particulate Matter] which results in decreased expression of PHLDB1 mRNA (PMID 38156290)
- [Air Pollutants results in increased abundance of Particulate Matter analog] which results in decreased expression of PHLDB2 mRNA (PMID 38156290)
- [Air Pollutants results in increased abundance of Particulate Matter] which results in decreased expression of PHLDB2 mRNA (PMID 38156290)
- [Air Pollutants results in increased abundance of Particulate Matter analog] which results in decreased expression of PHLPP1 mRNA (PMID 38156290)
- [Air Pollutants results in increased abundance of Particulate Matter] which results in decreased expression of PHLPP1 mRNA (PMID 38156290)
- [Air Pollutants results in increased abundance of Particulate Matter] which results in decreased expression of PHLPP2 mRNA (PMID 37586242)
- [Air Pollutants results in increased abundance of Ozone] which affects the expression of PHOSPHO1 mRNA (PMID 35430440)
- [Air Pollutants results in increased abundance of Particulate Matter] which results in increased expression of PHOSPHO1 mRNA (PMID 38200189)
- [Air Pollutants results in increased abundance of Particulate Matter] which results in decreased expression of PHOX2A mRNA (PMID 38200189)
- [Air Pollutants results in increased abundance of Particulate Matter analog] which results in decreased expression of PHPT1 mRNA (PMID 38156290)
- [Air Pollutants results in increased abundance of Particulate Matter] which results in decreased expression of PHPT1 mRNA (PMID 38156290)
- [Air Pollutants results in increased abundance of [Acrolein co-treated with methacrylaldehyde co-treated with alpha-pinene co-treated with Ozone]] which affects the expression of and affects the oxidation of PHRF1 mRNA (PMID 32699268)
- [Air Pollutants results in increased abundance of Ozone] which affects the expression of PHRF1 mRNA (PMID 35430440)
- [Air Pollutants results in increased abundance of Ozone] which affects the expression of PHTF1 mRNA (PMID 35430440)
- [Air Pollutants results in increased abundance of Particulate Matter] which results in decreased expression of PHTF1 mRNA (PMID 37586242)
- [[Coal results in increased abundance of Smoke] which results in increased abundance of Air Pollutants] which results in decreased expression of PHTF2 mRNA (PMID 26468118)
- [Air Pollutants results in increased abundance of Particulate Matter analog] which results in increased expression of PHYH mRNA (PMID 38156290)
- [Air Pollutants results in increased abundance of Particulate Matter] which results in decreased expression of PHYH mRNA (PMID 37586242)
- [Air Pollutants results in increased abundance of Particulate Matter] which results in increased expression of PHYH mRNA (PMID 38156290)
- [Smoke results in increased abundance of Air Pollutants] which results in decreased expression of PI3 mRNA (PMID 38245732)
- [Air Pollutants results in increased abundance of Particulate Matter analog] which results in decreased expression of PIANP mRNA (PMID 38156290)
- [Air Pollutants results in increased abundance of Particulate Matter] which results in decreased expression of PIANP mRNA (PMID 38156290)
- [Air Pollutants results in increased abundance of Particulate Matter analog] which results in decreased expression of PIAS1 mRNA (PMID 38156290)
- [Air Pollutants results in increased abundance of Particulate Matter] which results in decreased expression of PIAS1 mRNA (PMID 38156290)
- [Air Pollutants results in increased abundance of [Acrolein co-treated with methacrylaldehyde co-treated with alpha-pinene co-treated with Ozone]] which results in increased oxidation of PIAS3 mRNA (PMID 32699268)
- [Air Pollutants results in increased abundance of Particulate Matter] which results in increased expression of PICK1 mRNA (PMID 37586242)
- [Air Pollutants results in increased abundance of Ozone] which affects the expression of PIDD1 mRNA (PMID 35430440)
- [Air Pollutants results in increased abundance of Particulate Matter] which results in decreased expression of PIDD1 mRNA (PMID 38156290)
- [Air Pollutants results in increased abundance of Particulate Matter analog] which results in decreased expression of PIERCE1 mRNA (PMID 38156290)
- [Air Pollutants results in increased abundance of Particulate Matter] which results in decreased expression of PIERCE1 mRNA (PMID 38156290)
- [Smoke results in increased abundance of Air Pollutants] which results in increased expression of PIERCE1 mRNA (PMID 38245732)
- [Air Pollutants results in increased abundance of Nitrogen Dioxide] which affects the methylation of PIEZO1 gene (PMID 29935799)
- [Smoke results in increased abundance of Air Pollutants] which results in decreased expression of PIEZO1 mRNA (PMID 38245732)
- [Air Pollutants results in increased abundance of Particulate Matter] which results in decreased expression of PIEZO2 mRNA (PMID 38156290)
- [Air Pollutants results in increased abundance of Particulate Matter analog] which results in decreased expression of PIF1 mRNA (PMID 38156290)
- [Air Pollutants results in increased abundance of Particulate Matter] which results in decreased expression of PIF1 mRNA (PMID 38156290, 38200189)
- [Air Pollutants results in increased abundance of Particulate Matter] which results in increased expression of PIGA mRNA (PMID 38156290)
- [Air Pollutants results in increased abundance of [Acrolein co-treated with methacrylaldehyde co-treated with alpha-pinene co-treated with Ozone]] which results in increased oxidation of PIGC mRNA (PMID 32699268)
- [Air Pollutants results in increased abundance of Particulate Matter] which results in decreased expression of PIGC mRNA (PMID 37586242)
- [Air Pollutants results in increased abundance of Particulate Matter] which results in decreased expression of PIGF mRNA (PMID 37586242)
- [Air Pollutants results in increased abundance of Particulate Matter] which results in decreased expression of PIGH mRNA (PMID 37586242)
- [Air Pollutants results in increased abundance of Particulate Matter] which results in decreased expression of PIGK mRNA (PMID 37586242)
- [Air Pollutants results in increased abundance of Particulate Matter] which results in decreased expression of PIGM mRNA (PMID 37586242)
- [Air Pollutants results in increased abundance of [Acrolein co-treated with methacrylaldehyde co-treated with alpha-pinene co-treated with Ozone]] which results in decreased expression of and results in increased oxidation of PIGN mRNA (PMID 32699268)
- [Air Pollutants results in increased abundance of Particulate Matter] which results in increased expression of PIGR mRNA (PMID 37586242)
- PIGR gene SNP results in increased susceptibility to [Vehicle Emissions results in increased abundance of Air Pollutants] (PMID 28355232)
- [Air Pollutants results in increased abundance of Particulate Matter] which results in decreased expression of PIGS mRNA (PMID 37586242)
- [Air Pollutants results in increased abundance of [Acrolein co-treated with methacrylaldehyde co-treated with alpha-pinene co-treated with Ozone]] which results in increased expression of PIGU mRNA (PMID 32699268)
- [Air Pollutants results in increased abundance of Particulate Matter] which results in decreased expression of PIGU mRNA (PMID 37586242)
- [[Coal results in increased abundance of Smoke] which results in increased abundance of Air Pollutants] which results in decreased expression of PIGU mRNA (PMID 26468118)
- [Air Pollutants results in increased abundance of Particulate Matter] which results in decreased expression of PIGV mRNA (PMID 37586242)
- [Air Pollutants results in increased abundance of Particulate Matter] which results in decreased expression of PIGW mRNA (PMID 37586242)
- [Smoke results in increased abundance of Air Pollutants] which results in increased expression of PIH1D2 mRNA (PMID 38245732)
- [Air Pollutants results in increased abundance of Particulate Matter] which results in decreased expression of PIK3C2B mRNA (PMID 38156290)
- [Air Pollutants results in increased abundance of Particulate Matter] which results in decreased expression of PIK3CD-AS2 mRNA (PMID 38156290)
- [Air Pollutants results in increased abundance of Particulate Matter analog] which results in decreased expression of PIK3IP1 mRNA (PMID 38156290)
- [Air Pollutants results in increased abundance of Particulate Matter] which results in decreased expression of PIK3IP1 mRNA (PMID 38156290)
- [Air Pollutants results in increased abundance of Particulate Matter analog] which results in decreased expression of PIK3R1 mRNA (PMID 38156290)
- [Air Pollutants results in increased abundance of Particulate Matter] which results in decreased expression of PIK3R1 mRNA (PMID 38156290)
- [Air Pollutants results in increased abundance of [Acrolein co-treated with methacrylaldehyde co-treated with alpha-pinene co-treated with Ozone]] which results in increased oxidation of PIK3R2 mRNA (PMID 32699268)
- [Air Pollutants results in increased abundance of Particulate Matter] which results in decreased expression of PIK3R2 mRNA (PMID 38156290)
- [Smoke results in increased abundance of Air Pollutants] which results in increased expression of PIK3R2 mRNA (PMID 38245732)
- [Air Pollutants results in increased abundance of Particulate Matter analog] which results in decreased expression of PIK3R3 mRNA (PMID 38156290)
- [Air Pollutants results in increased abundance of Particulate Matter] which results in decreased expression of PIK3R3 mRNA (PMID 38156290)
- [Air Pollutants results in increased abundance of Ozone] which affects the expression of PIK3R5 mRNA (PMID 35430440)
